# PARK7 mutation
KEGG variant 11315v1, Homo sapiens
Type: 
Gene: PARK7  Parkinson disease protein 7

Variations
- mutations; OmimVar: 602533

Networks
- Parkinson disease (nt06463)
- Pathways of neurodegeneration (nt06466)

Diseases
- Parkinson disease (H00057)

References
- Bonifati V et al. Mutations in the DJ-1 gene associated with autosomal recessive early-onset parkinsonism. Science 299:256-9 (2003) doi:10.1126/science.1077209
- Im JY et al. DJ-1 induces thioredoxin 1 expression through the Nrf2 pathway. Hum Mol Genet 21:3013-24 (2012) doi:10.1093/hmg/dds131
- Abou-Sleiman PM et al. The role of pathogenic DJ-1 mutations in Parkinson's disease. Ann Neurol 54:283-6 (2003) doi:10.1002/ana.10675
- Hering R et al. Novel homozygous p.E64D mutation in DJ1 in early onset Parkinson disease (PARK7). Hum Mutat 24:321-9 (2004) doi:10.1002/humu.20089
